Participants:
- (11R)-dihydroartemisinic aldehyde: CHEBI:64691; formula C15H24O, charge 0; SMILES CC1=C[C@H]2[C@@H](CC1)[C@H](C)CC[C@H]2[C@@H](C)C=O
- NADP(+) [NADP(3−)]: CHEBI:58349; formula C21H25N7O17P3, charge -3; SMILES NC(=O)c1ccc[n+]([C@@H]2O[C@H](COP(=O)([O-])OP(=O)([O-])OC[C@H]3O[C@@H](n4cnc5c(N)ncnc54)[C@H](OP(=O)([O-])[O-])[C@@H]3O)[C@@H](O)[C@H]2O)c1
- H2O [water]: CHEBI:15377; formula H2O, charge 0; SMILES O
- (11R)-dihydroartemisinate [dihydroartemisinate]: CHEBI:143905; formula C15H23O2, charge -1; SMILES CC1=C[C@H]2[C@@H](CC1)[C@H](C)CC[C@H]2[C@@H](C)C(=O)[O-]
- NADPH [NADPH(4−)]: CHEBI:57783; formula C21H26N7O17P3, charge -4; SMILES NC(=O)C1=CN([C@@H]2O[C@H](COP(=O)([O-])OP(=O)([O-])OC[C@H]3O[C@@H](n4cnc5c(N)ncnc54)[C@H](OP(=O)([O-])[O-])[C@@H]3O)[C@@H](O)[C@H]2O)C=CC1
- 2 x H(+) [hydron]: CHEBI:15378; formula H, charge 1; SMILES [H+]
Reaction SMILES (left to right): [H][C@]12C=C(C)CC[C@@]1([H])[C@H](C)CC[C@@]2([H])[C@@H](C)C=O.NC(=O)C1=CC=C[N+]([C@@H]2O[C@H](COP(=O)([O-])OP(=O)([O-])OC[C@H]3O[C@@H](N4C=NC5=C4N=CN=C5N)[C@H](OP(=O)([O-])[O-])[C@@H]3O)[C@@H](O)[C@H]2O)=C1.[H]O[H]>>[H][C@]12C=C(C)CC[C@@]1([H])[C@H](C)CC[C@@]2([H])[C@@H](C)C(=O)[O-].NC(=O)C1=CN([C@@H]2O[C@H](COP(=O)([O-])OP(=O)([O-])OC[C@H]3O[C@@H](N4C=NC5=C4N=CN=C5N)[C@H](OP(=O)([O-])[O-])[C@@H]3O)[C@@H](O)[C@H]2O)C=CC1.[H+].[H+]
Status: approved, chemically balanced.

Enzymes curated in Swiss-Prot (1 proteins, 1 organisms):
- Artemisia annua (Sweet wormwood): ALDH1, Aldehyde dehydrogenase 1 (C5I9X1; physiological direction left-to-right; experimental)

These participants make up RHEA:60684: (11R)-dihydroartemisinic aldehyde + NADP(+) + H2O = (11R)-dihydroartemisinate + NADPH + 2 H(+)
Gene Ontology function: GO:0033721 aldehyde dehydrogenase (NADP+) activity
Comment: Published in: Teoh K.H., Polichuk D.R., Reed D.W., Covello P.S. Molecular cloning of an aldehyde dehydrogenase implicated in artemisinin biosynthesis in Artemisia annua. Botany 87:635-642 (2009)
Specific form of: an aldehyde + NADP(+) + H2O = a carboxylate + NADPH + 2 H(+) (RHEA:11888)
